iEC55989_1330: Transport
Organism: Escherichia coli 55989
15 reactions and 14 genes.

reaction | equation | compartment | EC | gene rule | PMID
RNAMtpp: Nicotinamide riboside transport | N Ribosylnicotinamide [periplasm] -> N Ribosylnicotinamide [cytosol] | several | - | pnuC [EC55989_0730] | -
OCDCAt2pp: Octadecanoate transport via proton symport | H+ [periplasm] + Octadecanoate (n-C18:0) [periplasm] -> H+ [cytosol] + Octadecanoate (n-C18:0) [cytosol] | several | - | vacJ [EC55989_2590] | -
GULNLtex: L-gulonate transport | L-gulonate [extracellular space] <-> L-gulonate [periplasm] | several | - | phoE [EC55989_0265] or ompN [EC55989_1512] or ompC [EC55989_2470] | -
OCDCEAt2pp: Octadecenoate transport via proton symport | H+ [periplasm] + Octadecenoate (n-C18:1) [periplasm] -> H+ [cytosol] + Octadecenoate (n-C18:1) [cytosol] | several | - | vacJ [EC55989_2590] | -
GLYBt2pp_copy2: Glycine betaine transport via proton symport (periplasm) | Glycine betaine [periplasm] + H+ [periplasm] <-> Glycine betaine [cytosol] + H+ [cytosol] | several | - | proP [EC55989_4601] | -
TTDCAt2pp: Tetradecanoate transport via proton symport | H+ [periplasm] + Tetradecanoate (n-C14:0) [periplasm] -> H+ [cytosol] + Tetradecanoate (n-C14:0) [cytosol] | several | - | yfdC [EC55989_2592] | -
HDCAt2pp: Hexadecanoate transport via proton symport | H+ [periplasm] + Hexadecanoate (n-C16:0) [periplasm] -> H+ [cytosol] + Hexadecanoate (n-C16:0) [cytosol] | several | - | fadL [EC55989_2588] | -
DXYLUDtex: 1-deoxy-d-xyluose transport | 1-deoxy-D-xylulose [extracellular space] <-> 1-deoxy-D-xylulose [periplasm] | several | - | phoE [EC55989_0265] or ompN [EC55989_1512] or ompC [EC55989_2470] | -
CHITOBpts: Chitobiose transport via PTS | Chitobiose [periplasm] + Phosphoenolpyruvate [cytosol] -> Chitobiose-6-phosphate [cytosol] + Pyruvate [cytosol] | several | - | chbA [EC55989_1904] and chbB [EC55989_1906] and chbC [EC55989_1905] and ptsH [EC55989_2705] and ptsI [EC55989_2706] | - Closed in the default model.
DDCAt2pp: Dodecanoate transport via proton symport | Dodecanoate (n-C12:0) [periplasm] + H+ [periplasm] -> Dodecanoate (n-C12:0) [cytosol] + H+ [cytosol] | several | - | yfdC [EC55989_2592] | -
INOSTtpp: Myo-inositol transport | H+ [periplasm] + Myo-Inositol [periplasm] -> H+ [cytosol] + Myo-Inositol [cytosol] | several | - | - | -
INSTt2: Inositol transport in via proton symport | H+ [extracellular space] + Myo-Inositol [extracellular space] <-> H+ [cytosol] + Myo-Inositol [cytosol] | several | - | - | -
TCBt2ex: Tricarballylate transport into periplasm | Tricarballylate [extracellular space] -> Tricarballylate [periplasm] | several | - | - | -
LEUt4rpp: L-leucine transport in via sodium symport | L-Leucine [periplasm] + Sodium [periplasm] <-> L-Leucine [cytosol] + Sodium [cytosol] | several | - | brnQ [EC55989_0410] | -
4HTHRtex: 4-hydroxy-L-threonine transport | 4-Hydroxy-L-threonine [extracellular space] <-> 4-Hydroxy-L-threonine [periplasm] | several | - | phoE [EC55989_0265] or ompN [EC55989_1512] or ompC [EC55989_2470] | -

Genes: pnuC, vacJ, phoE, ompN, ompC, proP, yfdC, fadL, chbA, chbB, chbC, ptsH, ptsI, brnQ